MAL transport in Acinetobacter baumannii ATCC 19606 = CIP 70.34 = JCM 6841
Subsystem of Curated model of A. baumannii ATCC 19606 (BioModels MODEL2406250008), a genome-scale metabolic model of Acinetobacter baumannii ATCC 19606 = CIP 70.34 = JCM 6841. It holds 2 reactions and 5 genes.

1. (S)-Malate:proton symporter (R960)
   External (S)-Malate [extracellular] + External H+ [extracellular] → (S)-Malate [cytoplasm] + H+ [cytoplasm]
   Genes: PROKKA_03730

2. L-Malate:sodium symporter (R784)
   External (S)-Malate [extracellular] + External Sodium cation [extracellular] → (S)-Malate [cytoplasm] + Sodium cation [cytoplasm]
   Genes: PROKKA_03120 or PROKKA_01553 or PROKKA_02098 or PROKKA_03210

Genes: PROKKA_03730, PROKKA_03120, PROKKA_01553, PROKKA_02098, PROKKA_03210